Reaction: S-Adenosyl-L-methionine + Isocitrate <-> Unknown + S-Adenosyl-L-homocysteine (SABIO-RK)
MetaNetX Reaction: MNXR172908

Escherichia coli: trans-aconitate 2-methyltransferase (EC 2.1.1.144).
  S-Adenosyl-L-methionine + Isocitrate => Unknown + S-Adenosyl-L-homocysteine; rate law Michaelis-Menten; recombinant; pH 7, 37 °C; concentration(Isocitrate) 0.0002 to 0.05 M, concentration(S-Adenosyl-L-methionine) 2e-06 M, Vmax/Km(Isocitrate) 3e-06 l g^-1 s^-1, Vmax 6.833e-08 ± 1.333e-08 mol s^-1 g^-1, Km(Isocitrate) 0.0231 ± 0.0045 M
Also curated for: Escherichia coli EC 2.1.1.144 trans-aconitate 2-methyltransferase (PMID 11695919); Saccharomyces cerevisiae EC 2.1.1.145 trans-aconitate 3-methyltransferase (PMID 11695919).